Tumors of different histological origins
Organism: Homo sapiens
Source: UniProt tissue, tissue

Members (3):
- MAGEB5, MAGEB6, MAGEC3